Ortholog: Tospoviridae RNA-directed RNA polymerase L
KEGG ortholog K26280
Symbol: L
EC: 2.7.7.48, 3.1.-.-
